EC 1.1.98.7: serine-type anaerobic sulfatase-maturating enzyme

Class: Oxidoreductases (EC 1.-.-.-) > Acting on the CH-OH group of donors (EC 1.1.-.-) > With other, known, acceptors (EC 1.1.98.-)
Reaction catalysed:
- L-seryl-[sulfatase] + S-adenosyl-L-methionine = 3-oxo-L-alanyl-[sulfatase] + 5'-deoxyadenosine + L-methionine + H(+)
Rhea reactions: L-seryl-[sulfatase] + S-adenosyl-L-methionine = 3-oxo-L-alanyl-[sulfatase] + 5'-deoxyadenosine + L-methionine + H(+) (RHEA:17609)
Comments:
- A bacterial radical S-adenosyl-L-methionine (AdoMet) enzyme that contains three [4Fe-4S] clusters.
- The enzyme, found in some bacteria, activates a type I sulfatase enzyme (EC 3.1.6.1) by converting a conserved L-serine residue in the active site to a unique 3-oxo-L-alanine residue that is essential for the sulfatase activity.
- While the enzyme from Klebsiella pneumoniae is specific for L-serine, the enzyme from Clostridium perfringens can also act on L-cysteine, see EC 1.8.98.7.
Cofactors recorded on its proteins: [4Fe-4S] cluster (3)
Pathways recorded on its proteins:
- Protein modification; sulfatase oxidation (3)

Swiss-Prot proteins (3 in 3 organisms):
- Bacteroides thetaiotaomicron (strain ATCC 29148 / DSM 2079 / JCM 5827 / CCUG 10774 / NCTC 10582 / VPI-5482 / E50): chuR (Q02550)
- Klebsiella aerogenes (Enterobacter aerogenes): atsB (P20714)
- Klebsiella pneumoniae: atsB (Q9X758)
